Reaction: H2O + 6-Oxo-2-hydroxycyclohexane-1-carboxyl-CoA <-> 3-Hydroxypimeloyl-CoA (SABIO-RK)
KEGG Reaction: R05593